Ntf3 (MGI:MGI:97380)
Organism: Mus musculus
Type: Gene Ontology causal activity model

Annotated activities:
- Ntf3 acts causally upstream of or within mechanoreceptor differentiation (occurs in fibula; results in acquisition of features of mechanoreceptor cell) [PMID 15376326]
- Ntf3 acts causally upstream of or within axon guidance (occurs in vestibulo-cochlear ganglion) [PMID 8861722]
- Ntf3 acts causally upstream of or within axon guidance (occurs in dorsal root ganglion) [PMID 15550985]
- Ntf3 acts causally upstream of or within nerve development [PMID 7605630]
- Ntf3 acts causally upstream of or within neuron development (occurs in dorsal root ganglion; results in development of primary sensory neuron (sensu Teleostei)) [PMID 8809809]
- Ntf3 acts causally upstream of or within peripheral nervous system development [PMID 8630254]
- Ntf3 acts causally upstream of or within regulation of apoptotic process [PMID 23954828]
- Ntf3 acts causally upstream of or within epidermis development [PMID 9736028]
- Ntf3 acts causally upstream of or within brain development [PMID 10195193]
- Ntf3 acts causally upstream of or within smooth muscle cell differentiation (occurs in esophagus) [PMID 15497153]
- Ntf3 acts causally upstream of or within enteric nervous system development (results in development of esophagus) [PMID 15497153]
- Ntf3 acts causally upstream of or within generation of neurons [PMID 16142215]
- Ntf3 acts causally upstream of or within neuromuscular synaptic transmission [PMID 11978828]
- Ntf3 acts causally upstream of or within positive regulation of transcription by RNA polymerase II (input Etv1) [PMID 12741988]
- Ntf3 acts causally upstream of or within glial cell fate determination [PMID 10384880]
- Ntf3 acts causally upstream of or within negative regulation of neuron apoptotic process (occurs in peripheral nervous system) [PMID 19915564]
- Ntf3 acts causally upstream of or within axon guidance (occurs in skeletal musculature) [PMID 15550985]
- Ntf3 acts causally upstream of or within regulation of neuron apoptotic process [PMID 16516892]
- Ntf3 has neurotrophin p75 receptor binding [PMID 10491653]
- Ntf3 has protein binding; input Ngfr [PMID 11684666]
- Ntf3 has protein binding; input Ntrk2 [PMID 11684666]
- Ntf3 has protein binding; input Ntrk3 [PMID 11684666]
Other statements:
- Ntf3 (located in cytoplasmic vesicle (part of Purkinje cell)) [PMID 14715936]